N-Citryl-spermidine + 3,4-Dihydroxybenzoyl-[aryl-carrier protein] <=> N1-(3,4-Dihydroxybenzoyl)-N8-citryl spermidine + Aryl-carrier protein
KEGG reaction R12597

## Equation
N-Citryl-spermidine + 3,4-Dihydroxybenzoyl-[aryl-carrier protein] <=> N1-(3,4-Dihydroxybenzoyl)-N8-citryl spermidine + Aryl-carrier protein

## Compounds
* Aryl-carrier protein (C20665, HSR)
* 3,4-Dihydroxybenzoyl-[aryl-carrier protein] (C20883, C7H5O3SR)
* N-Citryl-spermidine (C20885, C13H25N3O6)
* N1-(3,4-Dihydroxybenzoyl)-N8-citryl spermidine (C20952, C20H29N3O9)

## Pathways
* Biosynthesis of various siderophores (map00975)
* Metabolic pathways (map01100)
* Biosynthesis of secondary metabolites (map01110)

## Modules
* Petrobactin biosynthesis, spermidine => petrobactin (M01060)

## Orthologs
* petrobactin synthase (asbE, K24112)

## References
* Oves-Costales D et al. Petrobactin biosynthesis: AsbB catalyzes condensation of spermidine with N8-citryl-spermidine and its N1-(3,4-dihydroxybenzoyl) derivative. Chem Commun (Camb) 4034-6 (2008) PMID:18758617
